Relations of Homo sapiens ALG9 in Comparative Toxicogenomics Database, through Pathway Commons
Pathway Commons computed the links between genes from records about chemicals. Many just mean that two genes share a chemical or a treatment in the cited papers.

ALG9 is affected by Arsenic [PMID 25304211]; CGP 52608 [PMID 28238834]; Glyphosate [PMID 28711546]; Licochalcone B [PMID 33647349]; Resveratrol [PMID 19371625]; Selenium [PMID 19244175]; Vitamin E [PMID 19244175]; all-trans-retinoic acid [PMID 33167477]; benzo[a]pyrene [PMID 27901495]; butanal [PMID 26079696]; doxorubicin [PMID 29803840]; ethyl methanesulfonate [PMID 23649840]; formaldehyde [PMID 23649840]; glycidyl methacrylate [PMID 36641056]; hydrogen peroxide [PMID 18951874]; methyl methanesulfonate [PMID 23649840]; methylmercury chloride [PMID 28001369]; theophylline [PMID 18951874]; tunicamycin [PMID 29453283]; valproic acid [PMID 23179753, 25979313, 28001369].
ALG9 is in a complex with RORA.